10 reactions in ModelSEED biochemistry, ordered through shared intermediates.

1. rxn05800 | UDP-glucose:glycogen 4-alpha-D-glucosyltransferase | UDP => UDP-glucose | EC 2.4.1.11, 2.4.1.12, 2.4.1.168, 2.4.1.183, 2.4.1.34; dG'0 -59.7 +/- 1.6 kcal/mol (dGPredictor)
2. rxn17379 | UDP-glycogen synthase | UDP => UDP-GLUCOSE | EC 2.4.1.11, 2.4.1.12, 2.4.1.168, 2.4.1.34; dG'0 -60.5 +/- 1.8 kcal/mol (dGPredictor)
3. rxn25585 | xyloglucan 6-xylosyltransferase | UDP-xylose + 1-4-beta-D-Glucan <=> UDP + GXGG-Xyloglucans | EC 2.4.2.39
4. rxn22881 | xyloglucan 6-xylosyltransferase | 2 UDP-xylose + GXGG-Xyloglucans <=> 2 UDP + 2 H+ + Xyloglucans-Xylose | EC 2.4.2.39
5. rxn25587 | RXN-9462.c | UDP-galactose + Xyloglucans-Xylose <=> UDP + Xyloglucans-Galactose-3
6. rxn22885 | RXN-12418.c | UDP-galactose + Xyloglucans-Galactose-3 <=> UDP + Xyloglucans-Galactose-23
7. rxn25589 | RXN-9463.c | GUANOSINE_DIPHOSPHATE_FUCOSE + Xyloglucans-Galactose-23 <=> GDP + H+ + XLFG-Xyloglucans | EC 2.4.1.-
8. rxn44036 | unnamed reaction | Xyloglucans-Xylose + UDP-D-galactopyranose <=> UDP + Xyloglucans-Galactose-3
9. rxn44362 | unnamed reaction | Xyloglucans-Galactose-3 + UDP-D-galactopyranose <=> UDP + Xyloglucans-Galactose-23
10. rxn46346 | unnamed reaction | GDP-beta-L-fucose + Xyloglucans-Galactose-23 <=> GDP + H+ + XLFG-Xyloglucans

These steps belong to the MetaCyc pathway xyloglucan biosynthesis.
Classes: Polysaccharide Biosynthesis; Glycan Biosynthesis; Glycan Pathways; Carbohydrate Biosynthesis
Contains: 1,3-β-D-glucan biosynthesis; cellulose biosynthesis